# Glycogenosis, Type IB (SMP0000573, PW000549)

Organism: Homo sapiens
Category: Metabolite Pathway / Disease

## Reactions
1. Transport: Phosphate [Endoplasmic Reticulum] => Phosphate [Cytosol]
2. Transport: Malic acid [Mitochondrial Matrix] + Oxoglutaric acid [Mitochondrial Intermembrane Space] => Malic acid [Mitochondrial Intermembrane Space] + Oxoglutaric acid [Mitochondrial Matrix]; transporter: Mitochondrial 2-oxoglutarate/malate carrier protein (SLC25A11)
3. NAD [Mitochondrion] + Malic acid [Mitochondrion] <=> Oxalacetic acid [Cytosol] + Hydrogen Ion [Cytosol] + NADH [Cytosol]; catalyst: Malate dehydrogenase, mitochondrial (MDH2) in Cytosol; EC 1.1.1.37
4. Oxalacetic acid + Guanosine triphosphate <=> Guanosine diphosphate + Carbon dioxide + Phosphoenolpyruvic acid; catalyst: Phosphoenolpyruvate carboxykinase, cytosolic [GTP] (PCK1); EC 4.1.1.32; in Cytosol
5. Transport: Phosphoenolpyruvic acid [Cytosol] => Phosphoenolpyruvic acid [Mitochondrial Matrix]
6. α-D-Glucose <=> β-D-Glucose; catalyst: Aldose 1-epimerase (GALM); EC 5.1.3.3; in Cytosol
7. Adenosine triphosphate + β-D-Glucose => Adenosine diphosphate + β-D-Glucose 6-phosphate; catalyst: Hexokinase-2 (HK2); EC 2.7.1.1; in Cytosol
8. β-D-Glucose 6-phosphate <=> Fructose 6-phosphate; catalyst: Glucose-6-phosphate isomerase (GPI); EC 5.3.1.9; in Cytosol
9. Fructose 6-phosphate <=> Glucose 6-phosphate; catalyst: Glucose-6-phosphate isomerase (GPI); EC 5.3.1.9; in Cytosol
10. Transport: Glucose 6-phosphate [Cytosol] => Glucose 6-phosphate [Endoplasmic Reticulum]; transporter: Glucose-6-phosphate translocase (SLC37A4)
11. Glucose 6-phosphate + Water <=> Phosphate + D-Glucose; catalyst: Glucose-6-phosphatase (G6PC1); EC 3.1.3.9; in Cytosol
12. Transport: D-Glucose [Cytosol] => D-Glucose; transporter: Solute carrier family 2, facilitated glucose transporter member 2 (SLC2A2)
13. Glucose 1-phosphate + Water => Phosphate + D-Glucose; catalyst: Glucose-6-phosphatase (G6PC1); EC 3.1.3.9; in Cytosol
14. Fructose 1,6-bisphosphate + Water => Phosphate + Fructose 6-phosphate; catalyst: Fructose-1,6-bisphosphatase 1 (FBP1); EC 3.1.3.11; in Cytosol
15. Fructose 1,6-bisphosphate <=> Dihydroxyacetone phosphate + D-Glyceraldehyde 3-phosphate; catalyst: Fructose-bisphosphate aldolase A (ALDOA); EC 4.1.2.13; in Cytosol
16. NAD + Phosphoric acid + D-Glyceraldehyde 3-phosphate <=> NADH + Glyceric acid 1,3-biphosphate; catalyst: Glyceraldehyde-3-phosphate dehydrogenase (GAPDH); in Cytosol
17. Glyceric acid 1,3-biphosphate <=> 2,3-Diphosphoglyceric acid; catalyst: Bisphosphoglycerate mutase (BPGM); in Cytosol
18. 2,3-Diphosphoglyceric acid + Water <=> Phosphate + 3-Phosphoglyceric acid; catalyst: Phosphoglycerate mutase 1 (PGAM1); in Cytosol
19. 3-Phosphoglyceric acid <=> 2-Phospho-D-glyceric acid; catalyst: Phosphoglycerate mutase 2 (PGAM2); in Cytosol
20. 2-Phospho-D-glyceric acid <=> Phosphoenolpyruvic acid + Water; catalyst: Alpha-enolase (ENO1); EC 4.2.1.11; in Cytosol
21. Adenosine triphosphate + 3-Phosphoglyceric acid => Adenosine diphosphate + Glyceric acid 1,3-biphosphate; catalyst: Pantothenate kinase 1 (PANK1); EC 2.7.1.33; in Cytosol
22. 2,3-Diphosphoglyceric acid + Water <=> Phosphate + 3-Phosphoglyceric acid; catalyst: Bisphosphoglycerate mutase (BPGM); in Cytosol
23. Dihydroxyacetone phosphate <=> D-Glyceraldehyde 3-phosphate; catalyst: Triosephosphate isomerase (TPI1); EC 5.3.1.1; in Cytosol
24. Glucose 1-phosphate <=> Glucose 6-phosphate; catalyst: Phosphoglucomutase-1 (PGM1); EC 5.4.2.2; in Cytosol
25. NAD + L-Lactic acid <=> Pyruvic acid + Hydrogen Ion + NADH; catalyst: L-lactate dehydrogenase A chain (LDHA); EC 1.1.1.27; in Cytosol
26. Transport: Pyruvic acid [Cytosol] => Pyruvic acid [Mitochondrial Matrix]; transporter: Mitochondrial pyruvate carrier 1 (MPC1)
27. Adenosine triphosphate + Hydrogen carbonate + Pyruvic acid => Adenosine diphosphate + Phosphate + Oxalacetic acid; catalyst: Pyruvate carboxylase, mitochondrial (PC); EC 6.4.1.1; in Mitochondrion
28. Adenosine triphosphate + α-D-Glucose => Glucose 6-phosphate + Adenosine diphosphate; catalyst: Hexokinase-2 (HK2); EC 2.7.1.1; in Cytosol

## Linked pathways
Thiamine Metabolism (SMP0000076) via D-Glyceraldehyde 3-phosphate, Phosphoenolpyruvic acid; Pentose Phosphate Pathway (SMP0000031) via D-Glucose, D-Glyceraldehyde 3-phosphate; Glycerolipid Metabolism (SMP0000039) via D-Glyceraldehyde 3-phosphate, 3-Phosphoglyceric acid; Galactose Metabolism (SMP0000043) via D-Glucose, D-Glyceraldehyde 3-phosphate; Alanine Metabolism (SMP0000055) via Pyruvic acid; Starch and Sucrose Metabolism (SMP0000058) via Glucose 1-phosphate; Aspartate Metabolism (SMP0000067) via Pyruvic acid; Fructose and Mannose Degradation (SMP0000064) via D-Glyceraldehyde 3-phosphate, Fructose 6-phosphate; Pyruvate Metabolism (SMP0000060) via Pyruvic acid; Phenylalanine and Tyrosine Metabolism (SMP0000008) via Phosphoenolpyruvic acid; Tyrosine Metabolism (SMP0000006) via Pyruvic acid; Nucleotide Sugars Metabolism (SMP0000010) via Glucose 1-phosphate; Propanoate Metabolism (SMP0000016) via L-Lactic acid; Pantothenate and CoA Biosynthesis (SMP0000027) via Pyruvic acid

## Proteins
Mitochondrial pyruvate carrier 1 (MPC1, Q9Y5U8); Phosphoglycerate mutase 2 (PGAM2, P15259); Phosphoglycerate mutase 1 (PGAM1, P18669); Bisphosphoglycerate mutase (BPGM, P07738); Glucose-6-phosphatase (G6PC1, P35575); Pyruvate carboxylase, mitochondrial (PC, P11498); Hexokinase-2 (HK2, P52789); Fructose-1,6-bisphosphatase 1 (FBP1, P09467); Glucose-6-phosphate isomerase (GPI, P06744); Glucose-6-phosphate translocase (SLC37A4, O43826); Glyceraldehyde-3-phosphate dehydrogenase (GAPDH, P04406); Aldose 1-epimerase (GALM, Q96C23); Phosphoenolpyruvate carboxykinase, cytosolic [GTP] (PCK1, P35558); Pantothenate kinase 1 (PANK1, Q8TE04); Solute carrier family 2, facilitated glucose transporter member 2 (SLC2A2, P11168); Triosephosphate isomerase (TPI1, P60174); Fructose-bisphosphate aldolase A (ALDOA, P04075); Malate dehydrogenase, mitochondrial (MDH2, P40926); L-lactate dehydrogenase A chain (LDHA, P00338); Alpha-enolase (ENO1, P06733); Phosphoglucomutase-1 (PGM1, P36871); Mitochondrial 2-oxoglutarate/malate carrier protein (SLC25A11, Q02978)

## Metabolites
2,3-Diphosphoglyceric acid; 2-Phospho-D-glyceric acid; 3-Phosphoglyceric acid; Adenosine diphosphate; Adenosine triphosphate; Carbon dioxide; D-Glucose; D-Glyceraldehyde 3-phosphate; Dihydroxyacetone phosphate; Fructose 1,6-bisphosphate; Fructose 6-phosphate; Glucose 1-phosphate; Glucose 6-phosphate; Glyceric acid 1,3-biphosphate; Guanosine diphosphate; Guanosine triphosphate; Hydrogen Ion; Hydrogen carbonate; L-Lactic acid; Malic acid; NAD; NADH; Oxalacetic acid; Oxoglutaric acid; Phosphate; Phosphoenolpyruvic acid; Phosphoric acid; Pyruvic acid; Water; α-D-Glucose; β-D-Glucose; β-D-Glucose 6-phosphate

## Description
Glycogenosis, Type IB, also called von Gierke disease or GSDI, is a rare inborn error of metabolism (IEM) and autosomal recessive disorder which caused by a defective glucose-6-phosphate translocase. Glucose-6-phosphate translocase transports glucose 6-phosphate from endoplasmic reticulum (ER) to cell, which glucose 6-phosphate is required for various pathways as the substrate. This disorder damages the ability of converting glycogen into glucose. Symptoms of the disorder include longer sleeping time through night, tiredness and seizures due to low blood sugar. Treatment with diet management is very effective.

## References
PMID 6939589, PMID 12754525, PMID 17403374, PMID 15744310, PMID 17609368, PMID 17347648, PMID 18036349, PMID 16679291, PMID 17646210, PMID 30589893, PMID 3399500, PMID 14702039